Organism: Staphylococcus aureus (strain N315)

Member: Thymidylate synthase, gene thyA (SA1260), UniProt P67047, EC 2.1.1.45
  dUMP + (6R)-5,10-methylene-5,6,7,8-tetrahydrofolate = 7,8-dihydrofolate + dTMP [RHEA:12104]
  Location: Cytoplasm
  Evidence for the pathway: by sequence model

Pathway: dTTP biosynthesis (pyrimidine metabolism) in Staphylococcus aureus (strain N315).
